Glutathione (GSH) and cysteine (Cys) are involved in the in planta biosynthesis of camalexin and indol glucosinolates, compounds that contribute to resistance to fungal infections
The Versatile Roles of Sulfur-Containing Biomolecules in Plant Defense—A Road to Disease Resistance. András Künstler, et al. Plants (Basel). 2020 Dec;9(12):1705. PMC7761819, F4

Glutathione (GSH) and cysteine (Cys) are involved in the in planta biosynthesis of camalexin and indol glucosinolates, compounds that contribute to resistance to fungal infections. CYP79B2, CYP71A13 and CYP71B15 = cytochrome P450 enzymes required for camalexin biosynthesis from tryptophan in Arabidopsis thaliana; CYP83A1 = a cytochrome P450 monooxygenase responsible for the aliphatic glucosinolate pathway; GSTs = glutathione-S- transferases; GH3.5 = acetyl-amido synthetase; I3A, RA = end products of PEN2-mediated indol glucosinolate hydrolysis. For further explanations and details see the text.
